Published model iCR744: Fatty Acid Degradation
Organism: an organism that the file does not name
4 reactions and 6 genes.
The model file names no subsystems; reactions are grouped by the subsystem or pathway that their identifiers have in BiGG, VMH, KEGG or MetaCyc, so a group may be only a fragment of its pathway.

1. acyl-CoA dehydrogenase (butanoyl-CoA) (ACOAD1), EC 1.3.1.44, 1.3.1.9, 1.3.99.2
   b2coa + h + nadh <=> btcoa + nad  (cytoplasm)
   Genes: Rfer_2268 or Rfer_3842 or Rfer_4070 or Rfer_2593 or Rfer_3838 or Rfer_2592

2. acyl-CoA dehydrogenase (hexanoyl-CoA) (ACOAD2), EC 1.3.1.44
   h + hx2coa + nadh <=> hxcoa + nad  (cytoplasm)
   Genes: Rfer_2268 or Rfer_3842 or Rfer_4070 or Rfer_2593 or Rfer_3838 or Rfer_2592

3. acyl-CoA dehydrogenase (octanoyl-CoA) (ACOAD3), EC 1.3.99.3
   nad + occoa <=> h + nadh + oc2coa  (cytoplasm)
   Genes: Rfer_2268 or Rfer_3842 or Rfer_4070 or Rfer_2593 or Rfer_3838 or Rfer_2592

4. acyl-CoA dehydrogenase (tetradecanoyl-CoA) (ACOAD6), EC 1.3.99.3
   nad + tdcoa <=> h + nadh + td2coa  (cytoplasm)
   Genes: Rfer_2268 or Rfer_3842 or Rfer_4070 or Rfer_2593 or Rfer_3838 or Rfer_2592

Genes: Rfer_2268, Rfer_3842, Rfer_4070, Rfer_2593, Rfer_3838, Rfer_2592